Pathway: coenzyme A biosynthesis
Organism: Coxiella burnetii (strain CbuK_Q154) (Coxiella burnetii (strain Q154))

Class: Cofactor biosynthesis

Sub-pathway: CoA from (R)-pantothenate
Step 1 of 5: Pantothenate kinase, gene coaA (CbuK_0390), UniProt B6J596, EC 2.7.1.33
  (R)-pantothenate + ATP = (R)-4'-phosphopantothenate + ADP + H(+) [RHEA:16373]
  Location: Cytoplasm
  Evidence for the pathway: by sequence model
Step 4 of 5: Phosphopantetheine adenylyltransferase, gene coaD (CbuK_0484), UniProt B6J5S3, EC 2.7.7.3
  (R)-4'-phosphopantetheine + ATP + H(+) = 3'-dephospho-CoA + diphosphate [RHEA:19801]
  Cofactors: Mg(2+)
  Location: Cytoplasm
  Evidence for the pathway: by sequence model
